YNCG0022W (SGD:S000006555)
GO-CAM causal activity model. Organism: Saccharomyces cerevisiae S288C.

Annotated activities:
- YNCG0022W acts in translational elongation [PMID 9023104]
- YNCG0022W has triplet codon-amino acid adaptor activity [PMID 9023104]
Other statements:
- YNCG0022W (located in cytosol) [PMID 9023104]